A KEGG ortholog group

Pathways:
* ATP-dependent chromatin remodeling (map03082)

Functional classification:
* KEGG Orthology (KO) > Brite Hierarchies > Protein families: genetic information processing > Chromosome and associated proteins
* Chromosome and associated proteins > Eukaryotic type > Chromatin remodeling factors > INO80 complex (yeast)

This ortholog is non-histone protein 10.
KEGG ortholog K11680
Symbol: NHP10

Genes in model organisms:
* Saccharomyces cerevisiae (budding yeast): NHP10

References:
* Ray S and Grove A. The yeast high mobility group protein HMO2, a subunit of the chromatin-remodeling complex INO80, binds DNA ends. Nucleic Acids Res 37:6389-99 (2009) PMID:19726587
